lateral cell membrane
Organism: Homo sapiens
Source: Ramilowski_location, locational category of intercellular communication
Parent category: plasma membrane

Members (4):
- AKAP7, CLDN7, EPCAM, POPDC1